SMO2-1, sterol 4-alpha-methyl-oxidase (Arabidopsis thaliana)
============================================================

Lipid-related gene in the LIPID MAPS Proteome Database (LMP010623). Gene ID 837254. UniProt Q8VWZ8.

Synonyms: ATSMO2; F22G5.23; F22G5_23; SMO2-1; STEROL 4-ALPHA-METHYL-OXIDASE 2; sterol 4-alpha-methyl-oxidase 2-1
Alternate names: sterol 4-alpha-methyl-oxidase
EC Number: 1.14.13.72
Summary: Arabidopsis thaliana sterol 4-alpha-methyl-oxidase mRNA
Catalytic Activity: 3-beta-hydroxy-4-beta-methyl-5-alpha-cholest- 7-ene-4-alpha-arbaldehyde + NAD(P)H + O(2) = 3-beta-hydroxy-4- beta-methyl-5-alpha-cholest-7-ene-4-alpha-carboxylate + NAD(P)(+) + H(2)O.
Catalytic Activity: 4,4-dimethyl-5-alpha-cholest-7-en-3-beta-ol + NAD(P)H + O(2) = 4-beta-hydroxymethyl-4-alpha-methyl-5-alpha- cholest-7-en-3-beta-ol + CA NAD(P)(+) + H(2)O.
Catalytic Activity: 4-beta-hydroxymethyl-4-alpha-methyl-5-alpha- cholest-7-en-3-beta-ol + NAD(P)H + O(2) = 3-beta-hydroxy-4-beta- methyl-5-alpha-cholest-7-ene-4-alpha-carbaldehyde + NAD(P)(+) + 2 H(2)O.
Cofactor: Name=Fe cation; Xref=ChEBI:CHEBI:24875; Evidence={ECO:0000250};
Function: Non-heme iron oxygenase involved in sterols biosynthesis. 24-ethylidenelophenol and 24-ethyllophenol are the preferred substrates. {ECO:0000269 PubMed:11707264}.
Similarity: Belongs to the sterol desaturase family. {ECO:0000305}.
Subcellular Location: Endoplasmic reticulum membrane {ECO:0000250}; Multi-pass membrane protein {ECO:0000250}.
KEGG pathways: Metabolic pathways; Steroid biosynthesis
Reactome pathways: Cholesterol biosynthesis; Synthesis of bile acids and bile salts
GO function: C-4 methylsterol oxidase activity (IEA); iron ion binding (IEA)
GO process: fatty acid biosynthetic process (IEA); sterol biosynthetic process (IEA)
GO component: chloroplast envelope (IDA); endoplasmic reticulum (IEA); integral component of membrane (IEA)
Domains: Fatty_acid_hydroxylase